1,3,5-triallyl isocyanurate
Homo sapiens, Comparative Toxicogenomics Database, MeSH C480124

1,3,5-triallyl isocyanurate results in increased expression of mRNA:
- CYP2B6, CYP3A4 (PMID 36356836)
